asnovolin A (cpd39109) in ModelSEED biochemistry

formula C26H38O6, charge 0; SMILES COC(=O)[C@@H]1C(=O)C(C)=C2O[C@@]3(C[C@]2(C)[C@H]1C)[C@@H](C)CC[C@H]1C(C)(C)OC(=O)CC[C@@]13C; InChIKey GUSKPTPZRRTGAQ-IGZQQFENSA-N

ChEBI 156459

Formed in:
- O2 + 2 H+ + Donor-H2 + asnovolin J <=> H2O + Sulfur-Acceptors + asnovolin A (rxn56228)
- 2 H+ + Donor-H2 + asnovolin K <=> Sulfur-Acceptors + asnovolin A (rxn56231)
Consumed in:
- 2 O2 + 2-Oxoglutarate + asnovolin A => CO2 + Succinate + fumigatonoid A (rxn56238)